EC 3.2.1.10: oligo-1,6-glucosidase (BRENDA) (part 1 of 5)
Reaction: Hydrolysis of (1->6)-alpha-D-glucosidic linkages in some oligosaccharides produced from starch and glycogen by EC 3.2.1.1 (alpha-amylase), and in isomaltose
Class: Hydrolases > Glycosylases > Glycosidases, i.e. enzymes that hydrolyse O- and S-glycosyl compounds
Synonyms: AglA, alpha-glucosidase, alpha-glucosidase 2, dextrin 6-alpha-D-glucanohydrolase, dextrin 6-alpha-glucanohydrolase, disaccharidase, exo-oligo-1,6-glucosidase, Ima2, Ima3, intestinal sucrase/isomaltase, isomaltase, limit-dextrinase, MalA, MalL, More, O16G, oligo-1,4-1,6-alpha-glucosidase, oligo-1,6-glucosidase, Oligosaccharide alpha-1,6-glucosidase, S-I, Saci1160, Sea lion isomaltase, SI, sucrase, sucrase isomaltase, sucrase-isomaltase, sucrase-isomaltase complex, sucrase-isomaltase-maltase, SUIS
BRENDA pathways: metabolism of disaccharids
KEGG pathways: Biosynthesis of secondary metabolites; Galactose metabolism; Starch and sucrose metabolism
MetaCyc pathways: cyclobis-(1rarr6)-alpha-nigerosyl degradation; glycogen degradation I; starch degradation I; starch degradation IV; sucrose degradation III (sucrose invertase); sucrose degradation V (sucrose alpha-glucosidase); trehalose degradation II (cytosolic); trehalose degradation VI (periplasmic)

Protein:
- Rattus norvegicus, Sus scrofa, Anser anser, Homo sapiens, Bacillus subtilis, Bacillus flavocaldarius, Bacillus thermoamyloliquefaciens KP1071, Parageobacillus thermoglucosidasius, Pisum sativum, Geobacillus stearothermophilus, Oryctolagus cuniculus, Bacillus sp. F5, Saccharomyces cerevisiae, Parageobacillus thermoglucosidasius KP1006, Necturus sp., Arthrobacter globiformis, Arthrobacter globiformis I42, Bacillus sp. (in: Bacteria), Bacillus sp. (in: Bacteria) SAM1606, Mus musculus, Bos taurus, Canis lupus familiaris, Macaca mulatta, Pan troglodytes, Rattus sp., Alkalihalophilus pseudofirmus, Alkalihalophilus pseudofirmus 703 [Hauri 1979, Sj๖str๖m 1980, Galand 1990, Beaulieu 1990, Kano 1996, Schönert 1998, Suzuki 1987, Kakefuda 1986, Suzuki 1984, Skovbjerg 1979, Marshall 1977, Quaroni 1974, Asp 1973, Yamamoto 1990, Wu 1992, Broyart 1990, Wiltz 1991, Khan 1967, Lohse 2000, Watanabe 2002, Frandsen 2002, Finn 2001, Yamaguchi 2004, Noguchi 2003, Proepsting 2003]
- further papers [Gu 2006, Bosse 2007, Gu 2007, Naumoff 2007, Yamamoto 2008, Minami 2008, Quezada-Calvillo 2008, Wetzel 2009, Eskandari 2011, Natori 2014, Diaz-Sotomayor 2013, Wang 2017]
- ATCC 7050; Weizmannia coagulans [Suzuki 1987, Suzuki 1986]
- ATCC 7064; Bacillus cereus [Suzuki 1987, Suzuki 1986, Suzuki 1983, Suzuki 1982a, Suzuki 1982b, Watanabe 1991, Watanabe 1997]
- Alaskan fur seal; Callorhinus ursinus [Wacker 1984]
- GenPept accession number AAK28737.1; Erwinia rhapontici [Oslancova 2002]
- GenPept accession number BAA00534.1; Bacillus sp. (in: Bacteria), Bacillus sp. (in: Bacteria) F5 [Oslancova 2002]
- GenPept accession number BAA01368.1; Parageobacillus thermoglucosidasius [Oslancova 2002]
- GenPept accession number BAA11354.1; Weizmannia coagulans [Oslancova 2002]
- GenPept accession number BAB18518.1; Bacillus flavocaldarius [Oslancova 2002]
- GenPept accession number CAA37583.1; Bacillus cereus [Oslancova 2002]
- KP 1006; Parageobacillus thermoglucosidasius, Parageobacillus thermoglucosidasius KP 1006 [Watanabe 1989, Suzuki 1984, Suzuki 1982b, Suzuki 1979]
- NY-14; Bacillus cereus, Bacillus cereus NY-14 [Yoshigi 1986]
- Sprague-Dawley; Rattus norvegicus, Rattus norvegicus Sprague-Dawley [Yorita 2009]
- Sprague-Dawley, male; Rattus norvegicus [Suzuki 2008]
- Tok6-B1; Thermoanaerobium sp., Thermoanaerobium sp. Tok6-B1 [Plant 1988]
- barley; Hordeum vulgare [Lecommandeur 1988]
- enzyme SI, bifunctional enzyme with sucrase and isomaltase activity; Sus scrofa [Hertel 2000]
- enzyme complex of sucrase and isomaltase integrated into the intestinal alpha-glucosidase function with the complex of maltase-glucoamylase; Rattus norvegicus [Toda 2001]
- formerly Bacillus thermoglucosidius; KP 1006; Parageobacillus thermoglucosidasius [Suzuki 1984]
- house musk shrew, contains 2 enzyme forms: a sucrase-free isomaltase and a sucrase-isomaltase; Suncus murinus [Takesue 2001]
- sea lion; Zalophus californianus [Wacker 1984]
- several strains, 5 genes IMA1 to IMA5, i.e. YGR287c, YIL172c, YJL216c, YJL221c and YOL157c. Gene IMA1/YGR287c encodes the major isomaltase; Saccharomyces cerevisiae [Teste 2010]
- strain ATCC 7064; Bacillus cereus [Watanabe 2001]
- aglA (Q9AF93) (strain DSM 20083, gene aglA); Bifidobacterium adolescentis [van den Broek 2003]
- C0JP82, C0JP83; Bifidobacterium breve, Bifidobacterium breve UCC2003 [Pokusaeva 2009]
- D7VFY4; Lactiplantibacillus plantarum subsp. plantarum, Lactiplantibacillus plantarum subsp. plantarum ATCC 149917, Lactiplantibacillus plantarum subsp. plantarum LL441 [Delgado 2017]
- IMA1 (P53051); Saccharomyces cerevisiae [Yamamoto 2010, Sakulkeo 2022]
- IMA3 (P0CW40), IMA5 (P40884), IMA1 (P53051), IMA2 (Q08295) (IMA3 (P0CW40): isoform Ima3; IMA5 (P40884): isoform Ima5; IMA1 (P53051): isoform Ima1; IMA2 (Q08295): isoform Ima2); Saccharomyces cerevisiae [Deng 2014]
- malA (Q4J9M3); Sulfolobus acidocaldarius, Sulfolobus acidocaldarius DSM 639 [Choi 2013]
- Q9F4G4 (GenPept accession number AAG23399.1); Bacillus subtilis [Oslancova 2002]
- SI (O62653) (GH31 module subject to phylogenetic analysis); Suncus murinus [Naumoff 2007]
- SI (P07768) (GH31 module subject to phylogenetic analysis); Oryctolagus cuniculus [Naumoff 2007]
- SI (P14410); Homo sapiens [Sim 2010, Jones 2011, Rodriguez 2013, Gericke 2017]
- SI (P14410) (GH31 module subject to phylogenetic analysis); Homo sapiens [Naumoff 2007]
- Si (P23739) (GH31 module subject to phylogenetic analysis); Rattus norvegicus [Naumoff 2007]

Reaction and mechanism:
- alpha-D-glucopyranosyl-(1-4)-[alpha-D-glucopyranosyl-(1-6)]-alpha-D-glucopyranosyl-(1-4)-alpha-D-glucopyranosyl-(1-4)-alpha-D-glucopyranose + H2O = alpha-D-glucopyranosyl-(1-4)-alpha-D-glucopyranosyl-(1-4)-alpha-D-glucopyranosyl-(1-4)-alpha-D-glucopyranose + D-glucose (active sites residues are Asp199, Glu255, and Asp329, substrate binding residues are His103, and His328, catalytic mechanism from comparison with other enzymes' primary and crystal enzyme structures); Bacillus cereus [Watanabe 2001]
- alpha-D-glucopyranosyl-(1-4)-[alpha-D-glucopyranosyl-(1-6)]-alpha-D-glucopyranosyl-(1-4)-alpha-D-glucopyranosyl-(1-4)-alpha-D-glucopyranose + H2O = alpha-D-glucopyranosyl-(1-4)-alpha-D-glucopyranosyl-(1-4)-alpha-D-glucopyranosyl-(1-4)-alpha-D-glucopyranose + D-glucose (enzyme from intestinal mucosa also catalyzes the reaction of sucrase alpha-glucosidase, EC 3.2.1.48); Rattus norvegicus, Sus scrofa, Anser anser, Homo sapiens, Zalophus californianus, Callorhinus ursinus, Oryctolagus cuniculus [Hauri 1979, Sj๖str๖m 1980, Galand 1990, Beaulieu 1990, Kano 1996, Wacker 1984, Skovbjerg 1979, Quaroni 1974, Asp 1973, Wu 1992, Broyart 1990, Wiltz 1991]
- alpha-D-glucopyranosyl-(1-4)-[alpha-D-glucopyranosyl-(1-6)]-alpha-D-glucopyranosyl-(1-4)-alpha-D-glucopyranosyl-(1-4)-alpha-D-glucopyranose + H2O = alpha-D-glucopyranosyl-(1-4)-alpha-D-glucopyranosyl-(1-4)-alpha-D-glucopyranosyl-(1-4)-alpha-D-glucopyranose + D-glucose (stereochemistry, molecular substrate recognition mechanism, catayltic mechanism); Saccharomyces cerevisiae [Frandsen 2002]

Natural substrates and products:
- evolutionary connection to other alpha-glucosidases in comparison of amino acid sequence and substrate specificity, overview, the alpha-glucosidase, EC 3.2.1.20, of Bacillus sp. strain SAM1606 shows 192fold enhanced activity with trehalose by mutations P273G and T342N; Bacillus sp. (in: Bacteria), Bacillus sp. (in: Bacteria) SAM1606 [Noguchi 2003]
- phenotype II of congenital enzyme deficiency features the retention of the brush border protein in the cis-Golgi, this transport is blocked by substitution of Gln1098 by proline; Homo sapiens [Proepsting 2003]
- tertiary structure overview and evolutionary tree of subfamilies of the alpha-amylase family, including the oligo-1,6-glucosidase subfamily, analysis by comparison of the fifth conserved amino acid sequence region, overview; Bacillus cereus, Weizmannia coagulans, Bacillus sp. (in: Bacteria), Erwinia rhapontici, Parageobacillus thermoglucosidasius, Bacillus flavocaldarius, Bacillus subtilis, Bacillus sp. (in: Bacteria) F5 [Oslancova 2002]
- the enzyme might be involved in degradation for utilization of dextran in the bacterium; Arthrobacter globiformis, Arthrobacter globiformis I42 [Yamaguchi 2004]
- isomaltose + H2O -> 2 D-glucose; Homo sapiens [Gericke 2017]
- oligosaccharide + H2O -> monosaccharide (direct function in maltose and isomaltose metabolism); Bacillus subtilis [Schönert 1998]
- oligosaccharide + H2O -> monosaccharide (role in absorption of sucrose, isomaltose, maltose); Homo sapiens [Kano 1996]
- oligosaccharide + H2O -> monosaccharide (role in digestion of carbohydrates); Sus scrofa [Marshall 1977]
- oligosaccharide + H2O -> monosaccharide (role in starch degradation); Pisum sativum [Kakefuda 1986]

Substrates and products:
- N-terminal domain alpha/beta motifs are probably recognized by the endogenous GroEL protein, leading to binding and stabilization; Parageobacillus thermoglucosidasius, Parageobacillus thermoglucosidasius KP1006 [Watanabe 2002]
- N-terminal sucrase-isomaltase has a broad specificity for both alpha-1,4- and alpha-1,6-oligosaccharides; Homo sapiens [Sim 2010]
- enzyme can also function as a cAMP-dependent chloride channel; Necturus sp. [Finn 2001]
- enzyme is highly specific for alpha-1,6-linkages; Bacillus sp. (in: Bacteria), Bacillus sp. (in: Bacteria) SAM1606 [Noguchi 2003]
- isoforms Ima1, Ima2, Ima3 and Ima5 exhibit a preference for the alpha-(1,6) disaccharides isomaltose and palatinose, with Michaelis-Menten kinetics and inhibition at high substrates concentration. They are also able to hydrolyze trisaccharides bearing an alpha-(1,6) linkage, but also alpha-(1,2), alpha-(1,3) and alpha-(1,5) disaccharides including sucrose, highlighting their substrate ambiguity. No substrate: melibiose; Saccharomyces cerevisiae [Deng 2014]
- isoforms Ima1, Ima2, Ima3 and Ima5 exhibit a preference for the alpha-(1,6) disaccharides isomaltose and palatinose, with MichaelisMenten kinetics and inhibition at high substrates concentration. They are also able to hydrolyze trisaccharides bearing an alpha-(1,6) linkage, but also alpha-(1,2), alpha-(1,3) and alpha-(1,5) disaccharides including sucrose, highlighting their substrate ambiguity. No substrate: melibiose; Saccharomyces cerevisiae [Deng 2014]
- no degradation of p-nitrophenyl-beta-D-glucose, p-nitrophenyl-alpha-D-galactose, p-nitrophenyl-beta-D-galactose, p-nitrophenyl-beta-D-xylose, p-nitrophenyl-alpha-L-arabinose, N-acetyl-alpha-D-glucosamine at 1 mM under standard conditions; Thermoanaerobium sp., Thermoanaerobium sp. Tok6-B1 [Plant 1988]
- no maltase activity; Parageobacillus thermoglucosidasius, Parageobacillus thermoglucosidasius KP 1006 [Watanabe 1989, Suzuki 1979]
- stereochemistry and -specificity, overview; Saccharomyces cerevisiae [Frandsen 2002]
- substrate specificities of isozymes IMA1 to IMA5, overview; Saccharomyces cerevisiae [Teste 2010]
- substrate specificities of mutant isomaltase and wild-type sucrase-isomaltase, overview; Suncus murinus [Takesue 2001]
- substrate specificities of the 2 enzyme activities with the different substrate variants, overview, the active site of the sucrase subunit cleaves alpha,beta(1-2)-glycosidic bonds, and only 2 monomer units of the substrates bind with favourable affinity, while the isomaltase subunit possesses more than 2 subsites and cleaves oligosaccharides and reduced oligosaccharides with alpha(1-6)- and alpha(1-1)-glycosidic bonds, the isomaltase has binding sites for various aglycons; Sus scrofa [Hertel 2000]
- substrate specificity, enzyme is also capable to perform a transglycosylation producing oligosaccharides from trehalose and with low activity from sucrose, but no hydrolytic activity is detected with sucrose; Bifidobacterium adolescentis [van den Broek 2003]
- the alpha-glucosidase (EC 3.2.1.20, UniProt ID A0A1S6JYL1) from Bacillus pseudofirmus strain 703 also shows oligo-alpha-1,6-glucosidase activity (EC 3.2.1.10), having both exo-alpha-1,4-glucosidase and oligo-1,6-glucosidase activities, but it shows no transglycosylation activity. The enzyme exhibits high activity against amylopectin from maize and soluble starch, but no activity against amylose from potato, pullulan, carboxymethylcellulose, and beachwood xylan. Amy112 hydrolyzes alpha-1,6-glucosidic linkages less effective than alpha-1,4-glucosidic linkages; Alkalihalophilus pseudofirmus, Alkalihalophilus pseudofirmus 703 [Wang 2017]
- the best substrate for oligo-1,6-glucosidase is isomaltotriose, other, longer-chain oligosaccharides are also good substrates. Isomaltase shows the highest activity towards isomaltose and very little activity towards longer oligosaccharides, because the entrance to the active site pocket of isomaltose is severely narrowed by Tyr158, His280, and loop 310315, and because the isomaltase pocket is shallower than that of other oligo-1,6-glucosidases, isomaltase substrate specificity, overview; Saccharomyces cerevisiae [Yamamoto 2010]
- the enzyme degrades isomaltose and isomaltulose, but not isomaltrotriose, melibiose, panose and raffinose. The enzyme shows no activity with trehalose, sucrose, turanose or maltose, i.e. sugars with glycosidic bonds other than 1->6, nor with 4-nitrophenyl-beta-D-glucopyranoside. Isomaltose and isomaltulose are the preferred substrates. Under the conditions of the assay, no transglycosylation activity of recombinant His-tagged enzyme MalL is observed with respect to the disaccharides sucrose, maltose, gentibiose, panose and isomaltulose; Lactiplantibacillus plantarum subsp. plantarum, Lactiplantibacillus plantarum subsp. plantarum ATCC 149917, Lactiplantibacillus plantarum subsp. plantarum LL441 [Delgado 2017]
- the enzyme is active with maltose, maltotriose, and sucrose, only the N-terminal catalytic domain acts as alpha-1,6-glucosidase; Homo sapiens [Jones 2011]
- the enzyme performs hydrolysis of sucrose and maltose by an alpha-D-glucosidase-type action (EC 3.2.1.48), and hydrolysis of (1->6)-alpha-D-glucosidic linkages in some oligosaccharides produced from starch and glycogen by alpha-amylase, and in isomaltose (EC 3.2.1.10), reaction mechanism; Homo sapiens [Gericke 2017]
- 1,6-di-O-alpha-D-glucitol + H2O -> D-glucitol; Sus scrofa [Hertel 2000]
- 1,6-di-O-alpha-D-glucopyranosyl-D-fructofuranose + H2O -> D-glucose + D-fructose; Sus scrofa [Hertel 2000]
- 1,6-di-O-alpha-D-mannitol + H2O -> D-mannitol; Sus scrofa [Hertel 2000]
- 1-O-alpha-D-glucopyranosyl-D-fructopyranose + H2O -> D-fructose; Sus scrofa [Hertel 2000]
- 1-O-alpha-D-glucopyranosyl-D-glucitol + H2O -> D-glucose + D-glucitol; Sus scrofa [Hertel 2000]
- 1-O-alpha-D-glucopyranosyl-D-mannitol + H2O -> D-glucose + D-mannitol; Sus scrofa [Hertel 2000]
- 2'-deoxy-methyl-alpha-isomaltoside + H2O -> ?; Saccharomyces cerevisiae [Frandsen 2002]
- 2-deoxy-methyl-alpha-isomaltoside + H2O -> ?; Saccharomyces cerevisiae [Frandsen 2002]
- 3'-deoxy-methyl-alpha-isomaltoside + H2O -> ?; Saccharomyces cerevisiae [Frandsen 2002]
- 3-deoxy-methyl-alpha-isomaltoside + H2O -> ?; Saccharomyces cerevisiae [Frandsen 2002]
- 4'-deoxy-methyl-alpha-isomaltoside + H2O -> ?; Saccharomyces cerevisiae [Frandsen 2002]
- 4-deoxy-methyl-alpha-isomaltoside + H2O -> ?; Saccharomyces cerevisiae [Frandsen 2002]
- 4-methylumbelliferyl alpha-D-glucoside + H2O -> 4-methylumbelliferol + alpha-D-glucose; Bifidobacterium adolescentis [van den Broek 2003]
- 4-methylumbelliferyl beta-D-glucoside + H2O -> 4-methylumbelliferol + beta-D-glucose; Rattus norvegicus [Toda 2001]
- 4-nitrophenyl 1-O-alpha-D-glucopyranoside + H2O -> 4-nitrophenol + alpha-D-glucopyranose; Bacillus sp. (in: Bacteria), Bacillus sp. (in: Bacteria) SAM1606 [Noguchi 2003]
- 4-nitrophenyl alpha-D-glucopyranoside + H2O -> 4-nitrophenol + alpha-D-glucopyranose; Bifidobacterium adolescentis, Saccharomyces cerevisiae, Bacillus cereus, Parageobacillus thermoglucosidasius, Parageobacillus thermoglucosidasius KP1006, Arthrobacter globiformis, Arthrobacter globiformis I42, Homo sapiens [van den Broek 2003, Lohse 2000, Watanabe 2001, Watanabe 2002, Yamaguchi 2004, Sim 2010, Deng 2014]
- 4-nitrophenyl alpha-D-glucopyranoside -> 4-nitrophenol + alpha-D-glucopyranose; Saccharomyces cerevisiae [Frandsen 2002]
- 4-nitrophenyl-alpha-D-glucopyranoside + H2O -> 4-nitrophenol + D-glucose; Lactiplantibacillus plantarum subsp. plantarum, Lactiplantibacillus plantarum subsp. plantarum ATCC 149917, Lactiplantibacillus plantarum subsp. plantarum LL441 [Delgado 2017]
- 4-O-alpha-D-glucopyranosyl-D-glucopyranose + H2O -> D-glucose; Sus scrofa [Hertel 2000]
- 6'-deoxy-methyl-alpha-isomaltoside + H2O -> ?; Saccharomyces cerevisiae [Frandsen 2002]
- 6(R)-ethyl-alpha-isomaltoside + H2O -> ?; Saccharomyces cerevisiae [Frandsen 2002]
- 6(S)-ethyl-alpha-isomaltoside + H2O -> ?; Saccharomyces cerevisiae [Frandsen 2002]
- 6-O-alpha-D-glucopyranosyl-D-fructofuranose + H2O -> D-glucose + D-fructose; Sus scrofa [Hertel 2000]
- 6-O-alpha-D-glucopyranosyl-D-glucitol + H2O -> D-glucose + D-glucitol; Sus scrofa [Hertel 2000]
- 6-O-alpha-D-glucopyranosyl-D-glucopyranose + H2O -> D-glucose; Sus scrofa [Hertel 2000]
- alpha-D-glucopyranosyl-(1-6)-alpha-D-glucopyranosyl-(1-1)-D-glucitol + H2O -> D-glucose + D-glucitol; Sus scrofa [Hertel 2000]
- alpha-D-glucopyranosyl-(1-6)-alpha-D-glucopyranosyl-(1-1)-D-mannitol + H2O -> D-glucose + D-mannitol; Sus scrofa [Hertel 2000]
- alpha-D-glucopyranosyl-(1-6)-alpha-D-glucopyranosyl-(1-6)-alpha-D-glucopyranosyl-(1-1)-D-mannitol + H2O -> D-glucose + D-mannitol; Sus scrofa [Hertel 2000]
- alpha-D-glucopyranosyl-(1-6)-alpha-D-glucopyranosyl-(1-6)-alpha-D-glucopyranosyl-(1-6)-D-glucitol + H2O -> D-glucose + D-glucitol; Sus scrofa [Hertel 2000]
- alpha-D-glucopyranosyl-(1-6)-alpha-D-glucopyranosyl-(1-6)-alpha-D-glucopyranosyl-D-fructofuranose + H2O -> D-glucose + D-fructose; Sus scrofa [Hertel 2000]
- alpha-D-glucopyranosyl-(1-6)-alpha-D-glucopyranosyl-(1-6)-D-fructofuranose + H2O -> D-glucose + D-fructose; Sus scrofa [Hertel 2000]
- alpha-D-glucopyranosyl-(1-6)-alpha-D-glucopyranosyl-(1-6)-D-glucitol + H2O -> D-glucose + D-glucitol; Sus scrofa [Hertel 2000]
- alpha-D-glucopyranosyl-(1-6)-alpha-D-glucopyranosyl-(1-6)-D-glucopyranose + H2O -> D-glucose; Sus scrofa [Hertel 2000]
- alpha-D-glucopyranosyl-(1-6)-alpha-D-glucopyranosyl-D-fructofuranose + H2O -> D-glucose + D-fructose; Sus scrofa [Hertel 2000]
- alpha-D-glucopyranosyl-(1-6)-beta-fructofuranosyl-alpha-D-glucopyranoside + H2O -> D-glucose + D-fructose; Sus scrofa [Hertel 2000]
- alpha-limit dextrin + H2O -> ?; Homo sapiens [Quezada-Calvillo 2008]
- alpha-limit dextrins + H2O -> D-glucose; Bacillus cereus, Weizmannia coagulans, Sus scrofa [Suzuki 1986, Suzuki 1982a, Marshall 1977]
- amylose + H2O -> ? (n = 18, low activity of wild-type sucrase-isomaltase, very low activity of mutant isomaltase); Suncus murinus [Takesue 2001]
- glycogen + H2O -> ? (substrate from oyster, low activity of wild-type sucrase-isomaltase, very low activity of mutant isomaltase); Suncus murinus [Takesue 2001]
- isomaltohexaose + H2O -> 6 alpha-D-glucose; Weizmannia coagulans, Bacillus cereus [Suzuki 1986, Suzuki 1982a]
- isomaltopentaose + H2O -> 5 alpha-D-glucose; Weizmannia coagulans, Bacillus cereus, Parageobacillus thermoglucosidasius [Suzuki 1986, Suzuki 1982a, Suzuki 1979]
- isomaltosaccharides + H2O -> D-glucose; Parageobacillus thermoglucosidasius, Parageobacillus thermoglucosidasius KP 1006, Bacillus cereus, Bacillus cereus NY-14 [Watanabe 1989, Yoshigi 1986]
- isomaltosaccharides + H2O -> D-glucose (n = 2, isomaltose); Rattus norvegicus, Homo sapiens, Bacillus subtilis, Zalophus californianus, Callorhinus ursinus, Sus scrofa [Hauri 1979, Kano 1996, Schönert 1998, Wacker 1984, Marshall 1977, Broyart 1990]
- isomaltosaccharides + H2O -> D-glucose (n = 2-3); Thermoanaerobium sp. [Plant 1988]
- isomaltosaccharides + H2O -> D-glucose (n = 2-6); Bacillus cereus, Weizmannia coagulans, Bacillus sp. F5 [Suzuki 1986, Suzuki 1982a, Yamamoto 1990]
- isomaltosaccharides + H2O -> D-glucose (n = 3-5); Parageobacillus thermoglucosidasius [Suzuki 1979]
- isomaltose + H2O -> 2 D-glucose; Rattus norvegicus, Homo sapiens, Bacillus subtilis, Parageobacillus thermoglucosidasius, Parageobacillus thermoglucosidasius KP 1006, Thermoanaerobium sp., Thermoanaerobium sp. Tok6-B1, Bacillus cereus, Bacillus cereus NY-14, Zalophus californianus, Callorhinus ursinus, Sus scrofa, Bacillus sp. F5, Saccharomyces cerevisiae, Alkalihalophilus pseudofirmus, Alkalihalophilus pseudofirmus 703 [Hauri 1979, Kano 1996, Schönert 1998, Watanabe 1989, Plant 1988, Yoshigi 1986, Wacker 1984, Suzuki 1982a, Suzuki 1979, Marshall 1977, Yamamoto 1990, Broyart 1990, Sim 2010, Deng 2014, Wang 2017]
- isomaltose + H2O -> 2 D-glucose (best substrate for the mutant isomaltase); Suncus murinus [Takesue 2001]
- isomaltose + H2O -> 2 D-glucose (the hydrolysing percentages are 54.06%); Lactiplantibacillus plantarum subsp. plantarum, Lactiplantibacillus plantarum subsp. plantarum ATCC 149917, Lactiplantibacillus plantarum subsp. plantarum LL441 [Delgado 2017]
- isomaltose + H2O -> ?; Bifidobacterium adolescentis, Arthrobacter globiformis, Arthrobacter globiformis I42, Bacillus sp. (in: Bacteria), Bacillus sp. (in: Bacteria) SAM1606 [van den Broek 2003, Yamaguchi 2004, Noguchi 2003]

References:
[Hauri 1979] Hauri, H.P.; Quaroni, A.; Isselbacher, K.J. Biogenesis of intestinal plasma membrane: posttranslational route and cleavage of sucrase-isomaltase (1979), Proc. Natl. Acad. Sci. USA, 76, 5183-5186.
[Sj๖str๖m 1980] Sj๖str๖m, H.; Noren, O.; Christiansen, L.; Wacker, H.; Semenza, G. A fully active, two-active-site, single-chain sucrase-isomaltase from pig small intestine. Implications for the biosynthesis of a mammalian integral stalked membrane protein (1980), J. Biol. Chem., 255, 11332-11338.
[Galand 1990] Galand, G. First purification and characterization of a sucrase-isomaltase from goose kidney microvillous membrane (1990), Biochim. Biophys. Acta, 1033, 35-40.
[Beaulieu 1990] Beaulieu, J.F.; Weiser, M.M.; Herrera, L.; Quaroni, A. Detection and characterization of sucrase-isomaltase in adult human colon and in colonic polyps (1990), Gastroenterology, 98, 1467-1477.
[Kano 1996] Kano, T.; Usami, Y.; Adachi, T.; Tatematsu, M.; Hirano, K. Inhibition of purified human sucrase and isomaltase by ethanolamine derivatives (1996), Biol. Pharm. Bull., 19, 341-344.
[Schönert 1998] Schönert, S.; Buder, T.; Dahl, M.K. Identification and enzymatic characterization of the maltose-inducible alpha-glucosidase MalL (sucrase-isomaltase-maltase) of Bacillus subtilis (1998), J. Bacteriol., 180, 2574-2578.
[Watanabe 1989] Watanabe, K.; Iha, H.; Ohashi, A.; Suzuki, Y. Cloning and expression in Escherichia coli of an extremely thermostable oligo-1,6-glucosidase gene from Bacillus thermoglucosidasius (1989), J. Bacteriol., 171, 1219-1222.
[Plant 1988] Plant, A.R.; Parratt, S.; Daniel, R.M.; Morgan, H.W. A cell-associated oligo-1,6-alpha-glucosidase from an extremely thermophilic anaerobic bacterium, Thermoanaerobium Tok6-B1 (1988), Biochem. J., 255, 865-868.
[Lecommandeur 1988] Lecommandeur, D.; MacGregor, A.W.; Daussant, J. Purification of germinated barley alpha-amylase isoenzymes and limit dextrinase by chromatofocusing and affinity chromatography (1988), J. Chromatogr., 441, 436-442.
[Suzuki 1987] Suzuki, Y.; Oishi, K.; Nakano, H.; Nagayama, T. A strong correlation between the increase in number of proline residues and the rise in thermostability of five Bacillus oligo-1,6-glucosidases (1987), Appl. Microbiol. Biotechnol., 26, 546-551.
[Kakefuda 1986] Kakefuda, G.; Duke, S.H.; Hostak, M.S. Chloroplast and extrachloroplast starch-degrading enzymes in Pisum sativum L. (1986), Planta, 168, 175-182.
[Suzuki 1986] Suzuki, Y.; Tomura, Y. Purification and characterization of Bacillus coagulans oligo-1,6-glucosidase (1986), Eur. J. Biochem., 158, 77-83.
[Yoshigi 1986] Yoshigi, N.; Chikano, T.; Kamimura, M. Production of alpha-glucosidases I and II from Bacillus cereus NY-14 (1986), Agric. Biol. Chem., 50, 1335-1337.
[Suzuki 1984] Suzuki, Y.; Tamagawa, S. The lack of identity between Bacillus stearothermophilus and Bacillus thermoglucosidases in serological patterns of exo-oligo-1,6-glucosidase and exo-alpha-1,4-glucosidase (1984), Appl. Microbiol. Biotechnol., 20, 218-220.
[Wacker 1984] Wacker, H.; Aggeler, R.; Kretchmer, N.; O'Neill, B.; Takesue, Y.; Semenza, G. A two-active site one-polypeptide enzyme: the isomaltase from sea lion small intestinal brush-border membrane. Its possible phylogenetic relationship with sucrase-isomaltase (1984), J. Biol. Chem., 259, 4878-4884.
[Suzuki 1983] Suzuki, Y.; Takii, Y.; Taguchi, H. A simplified method of the purification of Bacillus cereus ATCC 7064 exo-oligo-1,6-glucosidase by the use of immunosorbent (1983), Eur. J. Appl. Microbiol. Biotechnol., 18, 254-256.
[Suzuki 1982a] Suzuki, Y.; Aoki, R.; Hayashi, H. Assignment of a p-nitrophenyl-alpha-D-glucopyranoside hydrolyzing alpha-glucosidase of Bacillus cereus ATCC 7064 to an exo-oligo-1,6-glucosidase (1982), Biochim. Biophys. Acta, 704, 476-483.
[Suzuki 1982b] Suzuki, Y.; Imai, T. Abnormally high tolerance against proteolysis of an exo-oligo-1,6-glucosidase from a thermophile Bacillus thermoglucosidius KP 1006, compared with its mesophilic counterpart from Bacillus cereus ATCC 7064 (1982), Biochim. Biophys. Acta, 705, 124-126.
[Skovbjerg 1979] Skovbjerg, H.; Sjoestroem, H.; Noren, O. Does sucrase-isomaltase always exist as a complex in human intestine? (1979), FEBS Lett., 108, 399-402.
[Suzuki 1979] Suzuki, Y.; Ueda, Y.; Nakamura, N.; Abe, S. Hydrolysis of low molecular weight isomaltosaccharides by a p-nitrophenyl-alpha-D-glucopyranoside-hydrolyzing alpha-glucosidase from a thermophile, Bacillus thermoglucosidius KP 1006 (1979), Biochim. Biophys. Acta, 566, 62-66.
[Marshall 1977] Marshall, J.J.; Sturgeon, C.M.; Whelan, W.J. Solubilization of porcine intestinal alpha-glucosidases and evidence for the separate identities of isomaltase and limit dextrinase (1977), Anal. Biochem., 82, 435-444.
[Quaroni 1974] Quaroni, A.; Gershon, E.; Semenza, G. Affinity labeling of the active sites in the sucrase-isomaltase complex from small intestine (1974), J. Biol. Chem., 249, 6424-6433.
[Asp 1973] Asp, N.G.; Dahlqvist, A. Separation of human small-intestinal sucrase from isomaltase (1973), FEBS Lett., 35, 303-305.
[Yamamoto 1990] Yamamoto, M.; Horikoshi, K. Purification and properties of an oligo-1,6-glucosidase from alkalophilic Bacillus species (1990), Carbohydr. Res., 197, 227-235.
[Watanabe 1991] Watanabe, K.; Kitamura, K.; Hata, Y.; Katsube, Y.; Suzuki, Y. Overproduction, purification and crystallization of Bacillus cereus oligo-1,6-glucosidase (1991), FEBS Lett., 290, 221-223.
[Wu 1992] Wu, G.D.; Wang, W.; Traber, P.G. Isolation and characterization of the human sucrase-isomaltase gene and demonstration of intestine-specific transcriptional elements (1992), J. Biol. Chem., 267, 7863-7870.
[Watanabe 1997] Watanabe, K.; Hata, Y.; Kizaki, K; Katsube, Y.; Suzuki, Y. The refined crystal structure of Bacillus cereus oligo-1,6-glucosidase at 2.0 A resolution. Structural characterization of proline-substitution sites for protein thermostabilization (1997), J. Mol. Biol., 269, 142-153.
[Broyart 1990] Broyart, J.P.; Hugot, J.P.; Perret, C.; Porteu, A. Molecular cloning and characterization of a rat intestinal sucrase-isomaltase cDNA. Regulation of sucrase-isomaltase gene expression by sucrose feeding (1990), Biochim. Biophys. Acta, 1087, 61-67.
[Wiltz 1991] Wiltz, O.; O'Hara, C.J.; Steele, G.D.; Mercurio, A.M. Expression of enzymatically active sucrase-isomaltase is a ubiquitous property of colon adenocarcinomas (1991), Gastroenterology, 100, 1266-1278.
[Khan 1967] Khan, N.A.; Eaton, N.R. Purification and characterization of maltase and alpha-methyl glucosidase from yeast (1967), Biochim. Biophys. Acta, 146, 173-180.
[van den Broek 2003] van den Broek, L.A.M.; Struijs, K.; Verdoes, J.C.; Beldman, G.; Voragen, A.G.J. Cloning and characterization of two alpha-glucosidases from Bifidobacterium adolescentis DSM20083 (2003), Appl. Microbiol. Biotechnol., 61, 55-60.
[Lohse 2000] Lohse, A.; Hardlei, T.; Jensen, A.; Plesner, I.W.; Bols, M. Investigation of the slow inhibition of almond beta-glucosidase and yeast isomaltase by 1-azasugar inhibitors: evidence for the 'direct binding' model (2000), Biochem. J., 349, 211-215.
[Takesue 2001] Takesue, Y.; Yokota, K.; Oda, S.; Takesue, S. Comparison of sucrase-free isomaltase with sucrase-isomaltase purified from the house musk shrew Suncus murinus (2001), Biochim. Biophys. Acta, 1544, 341-349.
[Watanabe 2001] Watanabe, K.; Miyake, K.; Suzuki, Y. Identification of catalytic and substrate-binding site residues in Bacillus cereus ATCC7064 oligo-1,6-glucosidase (2001), Biosci. Biotechnol. Biochem., 65, 2058-2064.
[Toda 2001] Toda, M.; Kawabata, J.; Kasai, T. Inhibitory effects of ellagi- and gallotannins on rat intestinal alpha-glucosidase complexes (2001), Biosci. Biotechnol. Biochem., 65, 542-547.
[Watanabe 2002] Watanabe, K.; Fujiwara, H.; Inui, K.; Suzuki, Y. Oligo-1,6-glucosidase from a thermophile, Bacillus thermoglucosidasius KP1006, was efficiently produced by combinatorial expression of GroEL in Escherichia coli (2002), Biotechnol. Appl. Biochem., 35, 35-43.
[Hertel 2000] Hertel, S.; Heinz, F.; Vogel, M. Hydrolysis of low-molecular-weight oligosaccharides and oligosaccharide alditols by pig intestinal sucrase/isomaltase and glucosidase/maltase (2000), Carbohydr. Res., 326, 264-276.
[Oslancova 2002] Oslancova, A.; Janecek, A. Oligo-1,6-glucosidase and neopullulanase enzyme subfamilies from the alpha-amylase family defined by the fifth conserved sequence region (2002), Cell. Mol. Life Sci., 59, 1945-1959.
[Frandsen 2002] Frandsen, T.P.; Palcic, M.M.; Svensson, B. Substrate recognition by three family 13 yeast alpha-glucosidases. Evaluation of deoxygenated and conformationally biased isomaltosides (2002), Eur. J. Biochem., 269, 728-734.
[Finn 2001] Finn, A.L.; Kuzhikandathil, E.V.; Oxford, G.S.; Itoh-Lindstrom, Y. Sucrase-isomaltase is an adenosine 3',5'-cyclic monophosphate-dependent epithelial chloride channel (2001), Gastroenterology, 120, 117-125.
[Yamaguchi 2004] Yamaguchi, K.; Morimoto, N.; Wang, Y.; Watanabe, K.; Unno, T.; Ito, H.; Matsui, H. Cloning and expression of an oligo-1,6-glucosidase gene from Arthrobacter globiformis I42 and biochemical characterization of the recombinant enzyme (2004), J. Appl. Glycosci., 51, 37-40.
[Noguchi 2003] Noguchi, A.; Yano, M.; Ohshima, Y.; Hemmi, H.; Inohara-ochiai, M.; Okada, M.; Min, K.s.; Nakayama, T.; Nishino, T. Deciphering the molecular basis of the broad substrate specificity of alpha-glucosidase from Bacillus sp. SAM1606 (2003), J. Biochem., 134, 543-550.
[Proepsting 2003] Proepsting, M.J.; Jacob, R.; Naim, H.Y. A glutamine to proline exchange at amino acid residue 1098 in sucrase causes a temperature-sensitive arrest of sucrase-isomaltase in the endoplasmic reticulum and cis-Golgi (2003), J. Biol. Chem., 278, 16310-16314.
[Gu 2006] Gu, N.; Adachi, T.; Takeda, J.; Aoki, N.; Tsujimoto, G.; Ishihara, A.; Tsuda, K.; Yasuda, K. Sucrase-isomaltase gene expression is inhibited by mutant hepatocyte nuclear factor (HNF)-1alpha and mutant HNF-1beta in Caco-2 cells (2006), J. Nutr. Sci. Vitaminol., 52, 105-112.
[Bosse 2007] Bosse, T.; Fialkovich, J.J.; Piaseckyj, C.M.; Beuling, E.; Broekman, H.; Grand, R.J.; Montgomery, R.K.; Krasinski, S.D. Gata4 and Hnf1alpha are partially required for the expression of specific intestinal genes during development (2007), Am. J. Physiol. Gastrointest. Liver Physiol., 292, G1302-G1314.
[Gu 2007] Gu, N.; Adachi, T.; Matsunaga, T.; Tsujimoto, G.; Ishihara, A.; Yasuda, K.; Tsuda, K. HNF-1alpha participates in glucose regulation of sucrase-isomaltase gene expression in epithelial intestinal cells (2007), Biochem. Biophys. Res. Commun., 353, 617-622.
[Suzuki 2008] Suzuki, T.; Mochizuki, K.; Goda, T. Histone H3 modifications and Cdx-2 binding to the sucrase-isomaltase (SI) gene is involved in induction of the gene in the transition from the crypt to villus in the small intestine of rats (2008), Biochem. Biophys. Res. Commun., 369, 788-793.
[Naumoff 2007] Naumoff, D.G. Structure and evolution of the mammalian maltase-glucoamylase and sucrase-isomaltase genes (2007), Mol. Biol., 41, 962-973.
[Yamamoto 2008] Yamamoto, K.; Miyake, H.; Kusunoki, M.; Osaki, S. Crystallization and preliminary X-ray analysis of isomaltase from Saccharomyces cerevisiae (2008), Acta Crystallogr. Sect. F, 64, 1024-1026.
[Pokusaeva 2009] Pokusaeva, K.; OConnell-Motherway, M.; Zomer, A.; Fitzgerald, G.F.; van Sinderen, D. Characterization of two novel alpha-glucosidases from Bifidobacterium breve UCC2003 (2009), Appl. Environ. Microbiol., 75, 1135-1143.
[Minami 2008] Minami, Y.; Kuriyama, C.; Ikeda, K.; Kato, A.; Takebayashi, K.; Adachi, I.; Fleet, G.W.; Kettawan, A.; Okamoto, T.; Asano, N. Effect of five-membered sugar mimics on mammalian glycogen-degrading enzymes and various glucosidases (2008), Bioorg. Med. Chem., 16, 2734-2740.
[Yorita 2009] Yorita, S.; Mochizuki, K.; Goda, T. Induction of histone acetylation on the sucrase-isomaltase gene in the postnatal rat jejunum (2009), Biosci. Biotechnol. Biochem., 73, 933-935.
[Quezada-Calvillo 2008] Quezada-Calvillo, R.; Sim, L.; Ao, Z.; Hamaker, B.R.; Quaroni, A.; Brayer, G.D.; Sterchi, E.E.; Robayo-Torres, C.C.; Rose, D.R.; Nichols, B.L. Luminal starch substrate "brake" on maltase-glucoamylase activity is located within the glucoamylase subunit (2008), J. Nutr., 138, 685-692.
[Wetzel 2009] Wetzel, G.; Heine, M.; Rohwedder, A.; Naim, H.Y. Impact of glycosylation and detergent-resistant membranes on the function of intestinal sucrase-isomaltase (2009), Biol. Chem., 390, 545-549.
[Sim 2010] Sim, L.; Willemsma, C.; Mohan, S.; Naim, H.Y.; Pinto, B.M.; Rose, D.R. Structural basis for substrate selectivity in human maltase-glucoamylase and sucrase-isomaltase N-terminal domains (2010), J. Biol. Chem., 285, 17763-17770.
[Jones 2011] Jones, K.; Sim, L.; Mohan, S.; Kumarasamy, J.; Liu, H.; Avery, S.; Naim, H.Y.; Quezada-Calvillo, R.; Nichols, B.L.; Pinto, B.M.; Rose, D.R. Mapping the intestinal alpha-glucogenic enzyme specificities of starch digesting maltase-glucoamylase and sucrase-isomaltase (2011), Bioorg. Med. Chem., 19, 3929-3934.
[Eskandari 2011] Eskandari, R.; Jones, K.; Rose, D.R.; Pinto, B.M. Selectivity of 3-O-methylponkoranol for inhibition of N- and C-terminal maltase glucoamylase and sucrase isomaltase, potential therapeutics for digestive disorders or their sequelae (2011), Bioorg. Med. Chem. Lett., 21, 6491-6494.
[Yamamoto 2010] Yamamoto, K.; Miyake, H.; Kusunoki, M.; Osaki, S. Crystal structures of isomaltase from Saccharomyces cerevisiae and in complex with its competitive inhibitor maltose (2010), FEBS J., 277, 4205-4214.
[Teste 2010] Teste, M.A.; Francois, J.M.; Parrou, J.L. Characterization of a new multigene family encoding isomaltases in the yeast Saccharomyces cerevisiae, the IMA family (2010), J. Biol. Chem., 285, 26815-26824.
[Choi 2013] Choi, K.H.; Hwang, S.; Cha, J. Identification and characterization of MalA in the maltose/maltodextrin operon of Sulfolobus acidocaldarius DSM639 (2013), J. Bacteriol., 195, 1789-1799.
[Natori 2014] Natori, Y.; Sakuma, T.; Yoshimura, Y.; Kinami, K.; Hirokami, Y.; Sato, K.; Adachi, I.; Kato, A.; Takahata, H. Synthesis and biological evaluation of alpha-1-C-4'-arylbutyl-L-arabinoiminofuranoses, a new class of alpha-glucosidase inhibitors (2014), Bioorg. Med. Chem. Lett., 24, 3298-3301.
[Deng 2014] Deng, X.; Petitjean, M.; Teste, M.; Kooli, W.; Tranier, S.; Francois, J.; Parrou, J. Similarities and differences in the biochemical and enzymological properties of the four isomaltases from Saccharomyces cerevisiae (2014), FEBS Open Bio, 4, 200-212.
[Rodriguez 2013] Rodriguez, D.; Ramsay, A.J.; Quesada, V.; Garabaya, C.; Campo, E.; Freije, J.M.; Lopez-Otin, C. Functional analysis of sucrase-isomaltase mutations from chronic lymphocytic leukemia patients (2013), Hum. Mol. Genet., 22, 2273-2282.
[Diaz-Sotomayor 2013] Diaz-Sotomayor, M.; Quezada-Calvillo, R.; Avery, S.E.; Chacko, S.K.; Yan, L.K.; Lin, A.H.; Ao, Z.H.; Hamaker, B.R.; Nichols, B.L. Maltase-glucoamylase modulates gluconeogenesis and sucrase-isomaltase dominates starch digestion glucogenesis (2013), J. Pediatr. Gastroenterol. Nutr., 57, 704-712.
[Wang 2017] Wang, S.; Wang, Q.; Zhou, Y.; Lu, Z.; Zhang, G.; Ma, Y. A new GH13 alpha-glucosidase from alkaliphilic Bacillus pseudofirmus 703 with both exo-alpha-1, 4-glucosidase and oligo-1, 6-glucosidase activities toward amylopectin (2017), Int. J. Biol. Macromol., 101, 973-982 .
[Delgado 2017] Delgado, S.; Florez, A.B.; Guadamuro, L.; Mayo, B. Genetic and biochemical characterization of an oligo-alpha-1,6-glucosidase from Lactobacillus plantarum (2017), Int. J. Food Microbiol., 246, 32-39 .
[Gericke 2017] Gericke, B.; Schecker, N.; Amiri, M.; Naim, H.Y. Structure-function analysis of human sucrase-isomaltase identifies key residues required for catalytic activity (2017), J. Biol. Chem., 292, 11070-11078 .
[Sakulkeo 2022] Sakulkeo, O.; Wattanapiromsakul, C.; Pitakbut, T.; Dej-Adisai, S. Alpha-glucosidase inhibition and molecular docking of isolated compounds from traditional Thai medicinal plant, Neuropeltis racemosa Wall (2022), Molecules, 27, 639.